MED14: innate immunity interactions
Curated in InnateDB. Organism: Homo sapiens.

VDR physically associates with MED14 (physical association). pull down, lymphocyte, Burkitt lymphoma cell line, PMID 12089346